(GlcNAc)2(Man)9(PP-Dol)1 (cpd21504) in ModelSEED biochemistry

KEGG G00007

Formed in:
- Dolichyl phosphate D-mannose + (GlcNAc)2(Man)8(PP-Dol)1 <=> Dolichyl phosphate + (GlcNAc)2(Man)9(PP-Dol)1 (rxn31501)
Consumed in:
- (GlcNAc)2(Man)9(PP-Dol)1 + Dolichyl D-glucosyl phosphate <=> Dolichyl phosphate + (Glc)1(GlcNAc)2(Man)9(PP-Dol)1 (rxn31502)